SLC16A7: innate immunity interactions
Curated in InnateDB. Organism: Homo sapiens.

SNTA1 physically interacts with SLC16A7 (physical interaction). peptide array, PMID 15123239; unspecified method, PMID 15123239